A drug

Properties
  Formula: C12H15N3O3S
  Exact mass: 281.0834
  Mol weight: 281.33

Efficacy
  Anthelmintic

Targets
  fumarate reductase

This drug is Albendazole oxide (INN).
KEGG drug D07106

Classification
  Anatomical Therapeutic Chemical (ATC) classification > P ANTIPARASITIC PRODUCTS, INSECTICIDES AND REPELLENTS > P02 ANTHELMINTICS > P02C ANTINEMATODAL AGENTS > P02CA Benzimidazole derivatives > P02CA03 Albendazole
  Antimicrobials > Antiparasitics > Antinematodal agents > Benzimidazole derivatives

Comment
  Benzimidazole derivative
  Inhibiton of microtubule-organizing
  Same as: C02809
  ATC code: P02CA03
  Chemical structure group: DG01022
  Product (DG01022): D00134<JP/US>

Cross-references
  CAS: 54029-12-8
  PubChem: 51091446
  LigandBox: D07106
  NIKKAJI: J33.174K
